Triosephosphate isomerase (gene TPIA, UniProt A7GWT2, HMDBP13286); also called TIM, TPI, Triose-phosphate isomerase

Organism: Campylobacter curvus 525.92
EC: 5.3.1.1
Specific function: Involved in the gluconeogenesis. Catalyzes stereospecifically the conversion of dihydroxyacetone phosphate (DHAP) to D-glyceraldehyde-3-phosphate (G3P).
Domains: TIM (PF00121)

Reactions:
Glyceraldehyde 3-phosphate = Dihydroxyacetone phosphate (experimental data; R01015)

Pathways:
Biosynthesis of amino acids (map01230); Biosynthesis of secondary metabolites (map01110); Carbon metabolism (map01200); Fructose and mannose metabolism (map00051); gluconeogenesis; glycolysis; Glycolysis / Gluconeogenesis (map00010); Microbial metabolism in diverse environments (map01120)

Gene Ontology:
Biological process: gluconeogenesis; glycolysis
Cellular component: cytoplasm
Molecular function: triose-phosphate isomerase activity